α-amyrin biosynthesis

Source: MetaCyc pathway diagram

Processes:
1. (3S)-2,3-epoxy-2,3-dihydrosqualene => α-amyrin
   catalysed by: δ-amyrin synthase; α-amyrin synthase / β-amyrin synthase; multifunctional triterpene synthase; α/β-amyrin synthase; triterpene synthase

Identifier: PWY-5377
